Organism: Homo sapiens (Human)

Member: Alkaline ceramidase 1, gene ACER1, UniProt Q8TDN7, EC 3.5.1.-, 3.5.1.23
  an N-acylsphing-4-enine + H2O => sphing-4-enine + a fatty acid [RHEA:20856] PMID:17713573
  N-tetracosanoyl-sphing-4-enine + H2O => tetracosanoate + sphing-4-enine [RHEA:41283] PMID:17713573
  an N-acylsphinganine + H2O => sphinganine + a fatty acid [RHEA:33551] PMID:20207939, PMID:20628055
  N-(9Z-octadecenoyl)-sphing-4-enine + H2O => sphing-4-enine + (9Z)-octadecenoate [RHEA:41299] PMID:20628055
  N-(15Z-tetracosenoyl)-sphing-4-enine + H2O => (15Z)-tetracosenoate + sphing-4-enine [RHEA:41267] PMID:17713573
  Cofactors: Zn(2+)
  Regulation: Inhibited by sphingosine (By similarity). Activity is Ca(2+)-dependent (PubMed:17713573).
  Location: Endoplasmic reticulum membrane; Multi-pass membrane protein
  Evidence for the pathway: experimental (PMID:17713573, PMID:20207939)
Member: Alkaline ceramidase 2, gene ACER2, UniProt Q5QJU3, EC 3.5.1.-, 3.5.1.23
  N-(15Z-tetracosenoyl)-sphing-4-enine + H2O => (15Z)-tetracosenoate + sphing-4-enine [RHEA:41267] PMID:16940153, PMID:20089856
  N-eicosanoyl-sphing-4-enine + H2O => eicosanoate + sphing-4-enine [RHEA:41275] PMID:20089856
  N-octadecanoylsphing-4-enine + H2O => sphing-4-enine + octadecanoate [RHEA:41279] PMID:20089856
  N-hexadecanoylsphing-4-enine + H2O => sphing-4-enine + hexadecanoate [RHEA:38891] PMID:16940153, PMID:20089856
  N-tetradecanoylsphing-4-enine + H2O => sphing-4-enine + tetradecanoate [RHEA:41287] PMID:20089856
  N-dodecanoylsphing-4-enine + H2O => dodecanoate + sphing-4-enine [RHEA:41291] PMID:20089856
  N-tetracosanoyl-sphing-4-enine + H2O => tetracosanoate + sphing-4-enine [RHEA:41283] PMID:16940153, PMID:20089856
  N-(hexanoyl)sphing-4-enine + H2O => hexanoate + sphing-4-enine [RHEA:41295] PMID:20089856
  N-(9Z-octadecenoyl)-sphing-4-enine + H2O => sphing-4-enine + (9Z)-octadecenoate [RHEA:41299] PMID:20089856
  an N-acylsphing-4-enine + H2O => sphing-4-enine + a fatty acid [RHEA:20856] PMID:16940153, PMID:20089856, PMID:20207939
  an N-acylsphinganine + H2O => sphinganine + a fatty acid [RHEA:33551] PMID:20207939, PMID:20628055
  Cofactors: Zn(2+)
  Regulation: Specifically activated by lumenal, but not cytosolic Ca(2+). Inhibited by Zn(2+) or Cu(2+). Mg(2+) or Mn(2+) have no effect on ceramidase activity (PubMed:20089856). Inhibited by De-MAPP (PubMed:20207939).
  Location: Golgi apparatus membrane; Multi-pass membrane protein
  Function: Golgi ceramidase that catalyzes the hydrolysis of ceramides into sphingoid bases like sphingosine and free fatty acids at alkaline pH (PubMed:16940153, PubMed:18945876, PubMed:20089856, PubMed:20207939). Ceramides, sphingosine, and its phosphorylated form sphingosine-1-phosphate are bioactive lipids that mediate cellular signaling pathways regulating several biological processes including cell proliferation, apoptosis and differentiation (PubMed:20207939). Has a better catalytic efficiency towards unsaturated long-chain ceramides, including C18:1-, C20:1- and C24:1-ceramides (PubMed:16940153, PubMed:18945876, PubMed:20089856, PubMed:20207939). Saturated long-chain ceramides and unsaturated very long-chain ceramides are also good substrates, whereas saturated very long-chain ceramides and short-chain ceramides are poor substrates (PubMed:20089856). Also hydrolyzes dihydroceramides to produce dihydrosphingosine (PubMed:20207939, PubMed:20628055). It is the ceramidase that controls the levels of circulating sphingosine-1-phosphate and dihydrosphingosine-1-phosphate in plasma through their production by hematopoietic cells (By similarity). Regulates cell proliferation, autophagy and apoptosis by the production of sphingosine and sphingosine-1-phosphate (PubMed:16940153, PubMed:26943039, PubMed:28294157, PubMed:29229990). As part of a p53/TP53-dependent pathway, promotes for instance autophagy and apoptosis in response to DNA damage (PubMed:26943039, PubMed:28294157, PubMed:29229990). Through the production of sphingosine, may also regulate the function of the Golgi complex and regulate the glycosylation of proteins (PubMed:18945876).
  Evidence for the pathway: experimental (PMID:16940153, PMID:20089856, PMID:20207939)
Member: Alkaline ceramidase 3, gene ACER3, UniProt Q9NUN7, EC 3.5.1.-, 3.5.1.23
  an N-acyl-(4R)-4-hydroxysphinganine + H2O => (4R)-hydroxysphinganine + a fatty acid [RHEA:33555] PMID:11356846, PMID:20068046
  N-(5Z,8Z,11Z,14Z-eicosatetraenoyl)-sphing-4-enine + H2O => sphing-4-enine + (5Z,8Z,11Z,14Z)-eicosatetraenoate [RHEA:45348] PMID:20068046
  N-(5Z,8Z,11Z,14Z-eicosatetraenoyl)-sphinganine + H2O => sphinganine + (5Z,8Z,11Z,14Z)-eicosatetraenoate [RHEA:45376] PMID:20068046
  N-(5Z,8Z,11Z,14Z-eicosatetraenoyl)-(4R)-hydroxysphinganine + H2O => (4R)-hydroxysphinganine + (5Z,8Z,11Z,14Z)-eicosatetraenoate [RHEA:45380] PMID:20068046
  N-(11Z-eicosenoyl)-sphing-4-enine + H2O => (11Z)-eicosenoate + sphing-4-enine [RHEA:45356] PMID:20068046
  N-(11Z-eicosenoyl)-sphinganine + H2O => (11Z)-eicosenoate + sphinganine [RHEA:45360] PMID:20068046
  N-(11Z-eicosenoyl)-(4R)-hydroxysphinganine + H2O => (11Z)-eicosenoate + (4R)-hydroxysphinganine [RHEA:45364] PMID:20068046
  N-(9Z-octadecenoyl)-sphing-4-enine + H2O => sphing-4-enine + (9Z)-octadecenoate [RHEA:41299] PMID:20068046, PMID:26792856
  N-(9Z-octadecenoyl)-sphinganine + H2O => sphinganine + (9Z)-octadecenoate [RHEA:45372] PMID:20068046, PMID:30575723
  N-(9Z-octadecenoyl)-(4R)-hydroxysphinganine + H2O => (4R)-hydroxysphinganine + (9Z)-octadecenoate [RHEA:45368] PMID:20068046
  an N-acylsphing-4-enine + H2O => sphing-4-enine + a fatty acid [RHEA:20856] PMID:20068046, PMID:20207939, PMID:26792856
  an N-acylsphinganine + H2O => sphinganine + a fatty acid [RHEA:33551] PMID:20068046, PMID:20207939
  Cofactors: Zn(2+)
  Regulation: Activated by 5 mM Ca(2+) and inhibited by 5 mM Zn(2+).
  Location: Endoplasmic reticulum membrane; Multi-pass membrane protein. Golgi apparatus membrane; Multi-pass membrane protein
  Function: Endoplasmic reticulum and Golgi ceramidase that catalyzes the hydrolysis of unsaturated long-chain C18:1-, C20:1- and C20:4-ceramides, dihydroceramides and phytoceramides into sphingoid bases like sphingosine and free fatty acids at alkaline pH (PubMed:11356846, PubMed:20068046, PubMed:20207939, PubMed:26792856, PubMed:30575723). Ceramides, sphingosine, and its phosphorylated form sphingosine-1-phosphate are bioactive lipids that mediate cellular signaling pathways regulating several biological processes including cell proliferation, apoptosis and differentiation (PubMed:20068046). Controls the generation of sphingosine in erythrocytes, and thereby sphingosine-1-phosphate in plasma (PubMed:20207939). Through the regulation of ceramides and sphingosine-1-phosphate homeostasis in the brain may play a role in neurons survival and function (By similarity). By regulating the levels of pro-inflammatory ceramides in immune cells and tissues, may modulate the inflammatory response (By similarity).
  Evidence for the pathway: experimental (PMID:20068046, PMID:20207939, PMID:30575723)
Member: Arachidonate 12-lipoxygenase, 12R-type, gene ALOX12B, UniProt O75342, EC 1.13.11.-
  (5Z,8Z,11Z,14Z)-eicosatetraenoate + O2 => (12R)-hydroperoxy-(5Z,8Z,10E,14Z)-eicosatetraenoate [RHEA:41336] PMID:9618483, PMID:9837935
  N-[omega-(9Z,12Z)-octadecadienoyloxy]acyl-beta-D-glucosyl-(1<->1)-octadecasphing-4E-enine + O2 => N-[omega-(9R)-hydroperoxy-(10E,12Z)-octadecadienoyloxy]acyl-beta-D-glucosyl-(1<->1)-octadecasphing-4E-enine [RHEA:40495] PMID:21558561
  a N-[omega-(9Z,12Z)-octadecadienoyloxy]-acylsphin-4E-enine + O2 => a N-[omega-(9R)-hydroperoxy-(10E,12Z)-octadecadienoyloxy]-acylsphin-4E-enine [RHEA:41239] PMID:21558561
  (6Z,9Z,12Z)-octadecatrienoate + O2 => 10-hydroperoxy-(6Z,8E,12Z)-octadecatrienoate [RHEA:43476] PMID:9837935
  (4Z,7Z,10Z,13Z,16Z,19Z)-docosahexaenoate + O2 => 14-hydroperoxy-(4Z,7Z,10Z,12E,16Z,19Z)-docosahexaenoate [RHEA:43472] PMID:9837935
  (8Z,11Z,14Z)-eicosatrienoate + O2 => (8Z,10E,14Z)-12-hydroperoxyeicosatrienoate [RHEA:43468] PMID:9837935
  (5Z,8Z,11Z,14Z,17Z)-eicosapentaenoate + O2 => (5Z,7Z,8Z,10E,14Z,17Z)-12-hydroperoxyeicosapentaenoate [RHEA:41344] PMID:9837935
  (6Z,9Z,12Z)-octadecatrienoate + O2 => 10R-hydroperoxy-(6Z,8E,12Z)-octadecatrienoate [RHEA:41340] PMID:9837935
  1-O-methyl-(5Z,8Z,11Z,14Z)-eicosatetraenoate + O2 => 1-O-methyl (5Z,8Z,10E,12R,14Z)-hydroperoxyiecosatetraenoate [RHEA:41311]
  1-O-methyl-(5Z,8Z,11Z,14Z)-eicosatetraenoate + O2 => 1-O-methyl-8-hydroperoxy-(5Z,9E,11Z,14Z)-eicosatetraenoate [RHEA:43480]
  1-O-methyl-(5Z,8Z,11Z,14Z)-eicosatetraenoate + O2 => 1-O-methyl-(8R)-hydroperoxy-(5Z,9E,11Z,14Z)-eicosatrienoate [RHEA:61868]
  1-O-methyl-(9Z,12Z)-octadecadienoate + O2 => 1-O-methyl-(9R)-hydroperoxy-(10E,12Z)-octadecadienoate [RHEA:61872]
  1-O-methyl-20-hydroxy-(5Z,8Z,11Z,14Z)-eicosatetraenoate + O2 => 1-O-methyl-8-hydroperoxy-20-hydroxy-(5Z,9E,11Z,14Z)-eicosatetraenoate [RHEA:61876]
  1-O-methyl-20-hydroxy-(5Z,8Z,11Z,14Z)-eicosatetraenoate + O2 => 1-O-methyl-12-hydroperoxy-20-hydroxy-(5Z,8Z,10E,14Z)-eicosatetraenoate [RHEA:61880]
  1-O-methyl-20-hydroxy-(5Z,8Z,11Z,14Z)-eicosatetraenoate + O2 => 1-O-methyl-9-hydroperoxy-20-hydroxy-(5Z,7E,11Z,14Z)-eicosatetraenoate [RHEA:61884]
  1-O-methyl-(9Z,12Z)-octadecadienoate + O2 => 1-O-methyl-(13S)-hydroperoxy-(9Z,11E)-octadecadienoate [RHEA:41756]
  Cofactors: Fe cation
  Regulation: Increased by calcium.
  Location: Cytoplasm. Cytoplasm, perinuclear region
  Function: Catalyzes the regio and stereo-specific incorporation of a single molecule of dioxygen into free and esterified polyunsaturated fatty acids generating lipid hydroperoxides that can be further reduced to the corresponding hydroxy species (PubMed:21558561, PubMed:9618483, PubMed:9837935). In the skin, acts upstream of ALOXE3 on the lineolate moiety of esterified omega-hydroxyacyl-sphingosine (EOS) ceramides to produce an epoxy-ketone derivative, a crucial step in the conjugation of omega-hydroxyceramide to membrane proteins (PubMed:21558561). Therefore plays a crucial role in the synthesis of corneocytes lipid envelope and the establishment of the skin barrier to water loss (PubMed:21558561). May also play a role in the regulation of the expression of airway mucins (PubMed:22441738).
  Evidence for the pathway: experimental (PMID:21558561)
Member: Hydroperoxide isomerase ALOXE3, gene ALOXE3, UniProt Q9BYJ1, EC 4.2.1.152, 5.4.4.7
  a hydroperoxyeicosatetraenoate => a hydroxy-epoxy-eicosatetraenoate [RHEA:55560] PMID:12881489, PMID:17045234, PMID:21558561
  (12R)-hydroperoxy-(5Z,8Z,10E,14Z)-eicosatetraenoate => (8R)-hydroxy-(11R,12R)-epoxy-(5Z,9E,14Z)-eicosatrienoate [RHEA:37939] PMID:12881489
  (12S)-hydroperoxy-(5Z,8Z,10E,14Z)-eicosatetraenoate => (8R)-hydroxy-(11S,12S)-epoxy-(5Z,9E,14Z)-eicosatrienoate [RHEA:37955] PMID:12881489
  (12S)-hydroperoxy-(5Z,8Z,10E,14Z)-eicosatetraenoate => (10R)-hydroxy-(11S,12S)-epoxy-(5Z,8Z,14Z)-eicosatrienoate [RHEA:37951] PMID:12881489
  (15S)-hydroperoxy-(5Z,8Z,11Z,13E)-eicosatetraenoate => (13R)-hydroxy-(14S,15S)-epoxy-(5Z,8Z,11Z)-eicosatrienoate [RHEA:37959] PMID:12881489
  (5S)-hydroperoxy-(6E,8Z,11Z,14Z)-eicosatetraenoate => 7R-hydroxy-5S,6S-epoxy-(8Z,11Z,14Z)-eicosatrienoate [RHEA:41251] PMID:17045234
  (13S)-hydroperoxy-(9Z,11E)-octadecadienoate => 11-hydroxy-(12S,13S)-epoxy-(9Z)-octadecenoate [RHEA:50212] PMID:20923767
  N-[omega-(9R)-hydroperoxy-(10E,12Z)-octadecadienoyloxy]acyl-beta-D-glucosyl-(1<->1)-octadecasphing-4E-enine => a N-[omega-(9R,10R)-epoxy-(13R)-hydroxy-(11E)-octadecenoyloxy]acyl-beta-D-glucosyl-(1<->1)-sphing-4E-enine [RHEA:40503] PMID:21558561
  a N-[omega-(9R)-hydroperoxy-(10E,12Z)-octadecadienoyloxy]-acylsphin-4E-enine => a N-[omega-(9R,10R)-epoxy-(13R)-hydroxy-(11E)-octadecenoyloxy]-acylsphing-4E-enine [RHEA:41243] PMID:21558561
  a hydroperoxyeicosatetraenoate => an oxoeicosatetraenoate + H2O [RHEA:55556] PMID:12881489
  (12R)-hydroperoxy-(5Z,8Z,10E,14Z)-eicosatetraenoate => 12-oxo-(5Z,8Z,10E,14Z)-eicosatetraenoate + H2O [RHEA:37943] PMID:12881489, PMID:21558561
  (12S)-hydroperoxy-(5Z,8Z,10E,14Z)-eicosatetraenoate => 12-oxo-(5Z,8Z,10E,14Z)-eicosatetraenoate + H2O [RHEA:37947] PMID:12881489
  (15S)-hydroperoxy-(5Z,8Z,11Z,13E)-eicosatetraenoate => 15-oxo-(5Z,8Z,11Z,13E)-eicosatetraenoate + H2O [RHEA:48636] PMID:12881489
  (13S)-hydroperoxy-(9Z,11E)-octadecadienoate => 13-oxo-(9Z,11E)-octadecadienoate + H2O [RHEA:48716] PMID:20923767
  (8S)-hydroperoxy-(5Z,9E,11Z,14Z)-eicosatetraenoate => (10R)-hydroxy-(8S,9S)-epoxy-(5Z,11Z,14Z)-eicosatrienoate [RHEA:37931]
  (8R)-hydroperoxy-(5Z,9E,11Z,14Z)-eicosatetraenoate => 8-oxo-(5Z,9E,11Z,14Z)-eicosatetraenoate + H2O [RHEA:37935]
  (8S)-hydroperoxy-(5Z,9E,11Z,14Z)-eicosatetraenoate => 8-oxo-(5Z,9E,11Z,14Z)-eicosatetraenoate + H2O [RHEA:37927]
  Cofactors: Fe cation
  Regulation: Lipoxygenase activity is activated by 13(S)-HPODE leading to an active free ferric enzyme (PubMed:20921226). The lipoxygenase and hydroperoxide isomerase activities are in competition and are reciprocally regulated by oxygen (PubMed:20923767). The oxygen reacts with an epoxyallylic radical intermediate leading to an epoxyallylic peroxyl radical, which, due to its limited reactivity within the enzyme active site, it dissociates and leaves the enzyme in the activated free ferric state (PubMed:20923767).
  Location: Cytoplasm
Member: Acid ceramidase, gene ASAH1, UniProt Q13510, EC 3.5.1.23, 3.5.1.109, 3.5.1.-
  an N-acylsphing-4-enine + H2O = sphing-4-enine + a fatty acid [RHEA:20856] PMID:10610716, PMID:11451951, PMID:12638942, PMID:12815059, PMID:15655246, PMID:22703880, PMID:27026573, PMID:29692406, PMID:7744740, PMID:8955159
  a beta-D-glucosyl-(1<->1')-N-acylsphing-4-enine + H2O => beta-D-glucosyl-(1<->1)-sphing-4-enine + a fatty acid [RHEA:30915] PMID:26898341, PMID:7852294
  a globoside Gb3Cer + H2O => a lysoGb3 + a fatty acid [RHEA:78451] PMID:26898341
  a globoside Gb3Cer (d18:1(4E)) + H2O => a lysoGb3(d18:1(4E)) + a fatty acid [RHEA:78447] PMID:26898341
  N-dodecanoylsphing-4-enine + H2O <=> dodecanoate + sphing-4-enine [RHEA:41291] PMID:11451951, PMID:12764132, PMID:12815059, PMID:15655246, PMID:29692406, PMID:7744740
  sphing-4-enine + tetradecanoate => N-tetradecanoylsphing-4-enine + H2O [RHEA:41287] PMID:12764132
  N-hexadecanoylsphing-4-enine + H2O <=> sphing-4-enine + hexadecanoate [RHEA:38891] PMID:12764132, PMID:15655246
  N-octadecanoylsphing-4-enine + H2O <=> sphing-4-enine + octadecanoate [RHEA:41279] PMID:12764132, PMID:7744740
  (4R)-hydroxysphinganine + dodecanoate => N-dodecanoyl-(4R)-hydroxysphinganine + H2O [RHEA:41303] PMID:12764132
  dodecanoate + sphinganine => N-(dodecanoyl)-sphinganine + H2O [RHEA:45448] PMID:12764132
  N-(acetyl)-sphing-4-enine + H2O = sphing-4-enine + acetate [RHEA:58484] PMID:7744740
  N-(hexanoyl)sphing-4-enine + H2O => hexanoate + sphing-4-enine [RHEA:41295] PMID:7744740
  N-octanoylsphing-4-enine + H2O => octanoate + sphing-4-enine [RHEA:45092] PMID:7744740
  N-(9Z-octadecenoyl)-sphing-4-enine + H2O => sphing-4-enine + (9Z)-octadecenoate [RHEA:41299] PMID:7744740
  N-dodecanoylethanolamine + H2O => dodecanoate + ethanolamine [RHEA:45456] PMID:15655246
  Regulation: Activated by Ca(2+), Mg(2+) and Na(+) cations (PubMed:12764132). Inhibited by Zn(2+) (PubMed:12764132). Phosphatidylserine and phosphatidic acid stimulate while cardiolipin, phosphatidylcholine, lysophosphatidylcholine, phosphatidylethanolamine, phosphatidylinositol and sphingomyelin inhibit the reverse ceramide synthase activity (PubMed:12764132). Phosphatidic acid, phosphatidylinositol and C16-ceramide inhibit the ceramidase/hydrolase activity (PubMed:12764132).
  Location: Lysosome. Secreted. [Isoform 2]: Nucleus. Cytoplasm
  Function: Lysosomal ceramidase that hydrolyzes sphingolipid ceramides into sphingosine and free fatty acids at acidic pH (PubMed:10610716, PubMed:11451951, PubMed:15655246, PubMed:26898341, PubMed:36752535, PubMed:7744740, PubMed:7852294). Ceramides, sphingosine, and its phosphorylated form sphingosine-1-phosphate are bioactive lipids that mediate cellular signaling pathways regulating several biological processes including cell proliferation, apoptosis and differentiation (PubMed:10610716). Has a higher catalytic efficiency towards C12-ceramides versus other ceramides (PubMed:15655246, PubMed:7744740). Also catalyzes the reverse reaction allowing the synthesis of ceramides from fatty acids and sphingosine (PubMed:12764132, PubMed:12815059). For the reverse synthetic reaction, the natural sphingosine D-erythro isomer is more efficiently utilized as a substrate compared to D-erythro-dihydrosphingosine and D-erythro-phytosphingosine, while the fatty acids with chain lengths of 12 or 14 carbons are the most efficiently used (PubMed:12764132). Also has an N-acylethanolamine hydrolase activity (PubMed:15655246). By regulating the levels of ceramides, sphingosine and sphingosine-1-phosphate in the epidermis, mediates the calcium-induced differentiation of epidermal keratinocytes (PubMed:17713573). Also indirectly regulates tumor necrosis factor/TNF-induced apoptosis (By similarity). By regulating the intracellular balance between ceramides and sphingosine, in adrenocortical cells, probably also acts as a regulator of steroidogenesis (PubMed:22261821).
  Function: [Isoform 2]: May directly regulate steroidogenesis by binding the nuclear receptor NR5A1 and negatively regulating its transcriptional activity.
  Evidence for the pathway: experimental (PMID:10610716, PMID:7744740)
Member: Neutral ceramidase, gene ASAH2, UniProt Q9NR71, EC 3.5.1.-, 3.5.1.23
  an N-acylsphing-4-enine + H2O => sphing-4-enine + a fatty acid [RHEA:20856] PMID:10781606, PMID:11278489, PMID:15946935, PMID:16061940, PMID:19345744, PMID:26190575
  N-dodecanoylsphing-4-enine + H2O <=> dodecanoate + sphing-4-enine [RHEA:41291] PMID:16229686, PMID:30154232
  N-hexadecanoylsphing-4-enine + H2O <=> sphing-4-enine + hexadecanoate [RHEA:38891] PMID:10781606, PMID:17475390
  N-octanoylsphing-4-enine + H2O => octanoate + sphing-4-enine [RHEA:45092] PMID:17475390
  N-(hexanoyl)sphing-4-enine + H2O => hexanoate + sphing-4-enine [RHEA:41295] PMID:15946935, PMID:30154232
  N-octadecanoylsphing-4-enine + H2O => sphing-4-enine + octadecanoate [RHEA:41279] PMID:15946935
  sphing-4-enine + tetradecanoate => N-tetradecanoylsphing-4-enine + H2O [RHEA:41287]
  N-(9Z-octadecenoyl)-sphing-4-enine + H2O <=> sphing-4-enine + (9Z)-octadecenoate [RHEA:41299] PMID:15946935
  (15Z)-tetracosenoate + sphing-4-enine => N-(15Z-tetracosenoyl)-sphing-4-enine + H2O [RHEA:41267]
  N-hexadecanoylsphinganine + H2O => sphinganine + hexadecanoate [RHEA:43440]
  N-(octadecanoyl)-sphinganine + H2O => sphinganine + octadecanoate [RHEA:45008]
  Cofactors: Zn(2+)
  Regulation: Inhibited by dithiothreitol (DTT) and 2-mercaptoethanol (PubMed:16229686). Activity is mildly stimulated by Ca(2+) and Mg(2+), but is not inhibited by EDTA (PubMed:10781606, PubMed:16229686). Activity is inhibited by millimolar levels of Fe(2+), Zn(2+) and Cu(2+) (PubMed:16229686, PubMed:17475390). Inhibited by cholesterol (PubMed:17475390).
  Location: [Neutral ceramidase]: Cell membrane; Single-pass type II membrane protein. Membrane raft; Single-pass type II membrane protein. Membrane, caveola; Single-pass type II membrane protein. Golgi apparatus membrane; Single-pass type II membrane protein. Mitochondrion. Secreted, extracellular exosome. [Neutral ceramidase soluble form]: Secreted
  Evidence for the pathway: experimental (PMID:15946935, PMID:19345744)
Member: Ceramide synthase 1, gene CERS1, UniProt P27544, EC 2.3.1.299, 2.3.1.24
  a sphingoid base + octadecanoyl-CoA => an N-octadecanoyl-sphingoid base + CoA + H(+) [RHEA:61476] PMID:17977534, PMID:23530041, PMID:26887952, PMID:31916624
  sphinganine + a fatty acyl-CoA => an N-acylsphinganine + CoA + H(+) [RHEA:34735] PMID:17977534, PMID:23530041, PMID:26887952
  sphinganine + octadecanoyl-CoA => N-(octadecanoyl)-sphinganine + CoA + H(+) [RHEA:36547] PMID:17977534, PMID:23530041, PMID:26887952
  hexadecasphinganine + octadecanoyl-CoA => N-octadecanoylhexadecasphinganine + CoA + H(+) [RHEA:43044] PMID:23530041
  sphing-4-enine + a fatty acyl-CoA => an N-acylsphing-4-enine + CoA + H(+) [RHEA:23768] PMID:31916624
  sphing-4-enine + octadecanoyl-CoA => N-octadecanoylsphing-4-enine + CoA + H(+) [RHEA:36691] PMID:31916624
  heptadecasphing-4-enine + octadecanoyl-CoA => N-octadecanoyl-heptadecasphing-4-enine + CoA + H(+) [RHEA:67596]
  2-hydroxyoctadecanoyl-CoA + sphinganine => N-(2-hydroxyoctadecanoyl)-sphinganine + CoA + H(+) [RHEA:36615]
  eicosanoyl-CoA + sphinganine => N-eicosanoylsphinganine + CoA + H(+) [RHEA:36555]
  Regulation: Inhibited by fumonisin B1.
  Location: Endoplasmic reticulum membrane; Multi-pass membrane protein
  Function: Ceramide synthase that catalyzes the transfer of the acyl chain from acyl-CoA to a sphingoid base, with high selectivity toward stearoyl-CoA (octadecanoyl-CoA; C18:0-CoA) (PubMed:17977534, PubMed:23530041, PubMed:26887952, PubMed:31916624). N-acylates sphinganine and sphingosine bases to form dihydroceramides and ceramides in de novo synthesis and salvage pathways, respectively (PubMed:17977534, PubMed:23530041, PubMed:24782409, PubMed:26887952, PubMed:31916624). Plays a predominant role in skeletal muscle in regulating C18 ceramide and dihydroceramide levels with an impact on whole-body glucose metabolism and insulin sensitivity. Protects from diet-induced obesity by suppressing the uptake of glucose in multiple organs in a FGF21-dependent way (By similarity). Generates C18 ceramides in the brain, playing a critical role in cerebellar development and Purkinje cell function (By similarity). In response to cellular stress mediates mitophagy, a known defense mechanism against cell transformation and aging. Upon mitochondria fission, generates C18 ceramides that anchor lipidated MAP1LC3B/LC3B-II autophagolysosomes to outer mitochondrial membranes to eliminate damaged mitochondria (PubMed:22922758).
  Evidence for the pathway: experimental (PMID:17977534, PMID:23530041, PMID:26887952)
Member: Ceramide synthase 2, gene CERS2, UniProt Q96G23, EC 2.3.1.24, 2.3.1.297
  a very long-chain fatty acyl-CoA + a sphingoid base => an N-(very-long-chain fatty acyl)-sphingoid base + CoA + H(+) [RHEA:61480] PMID:12869556, PMID:17977534, PMID:18165233, PMID:18541923, PMID:19728861, PMID:20937905, PMID:26887952, PMID:29632068
  docosanoyl-CoA + sphinganine => N-docosanoylsphinganine + CoA + H(+) [RHEA:36535] PMID:18165233, PMID:22144673, PMID:29632068
  tetracosanoyl-CoA + sphinganine => N-tetracosanoylsphinganine + CoA + H(+) [RHEA:33591] PMID:12869556, PMID:17977534, PMID:18165233, PMID:18541923, PMID:29632068
  hexacosanoyl-CoA + sphinganine => N-hexacosanoylsphinganine + CoA + H(+) [RHEA:33351] PMID:12869556, PMID:18165233
  (15Z)-tetracosenoyl-CoA + sphinganine => N-(15Z-tetracosenoyl)-sphinganine + CoA + H(+) [RHEA:36667] PMID:18165233, PMID:22661289, PMID:26887952
  2-hydroxytetracosanoyl-CoA + sphinganine => N-(2-hydroxytetracosanoyl)-sphinganine + CoA + H(+) [RHEA:36627] PMID:18541923
  2-hydroxydocosanoyl-CoA + sphinganine => N-(2-hydroxydocosanoyl)-sphinganine + CoA + H(+) [RHEA:36619] PMID:18541923
  2-hydroxytetracosenoyl-CoA + sphinganine => N-(2-hydroxytetracosenoyl)-sphinganine + CoA + H(+) [RHEA:36767] PMID:18541923
  tetracosenoyl-CoA + sphinganine => an N-tetracosenoylsphinganine + CoA + H(+) [RHEA:36715] PMID:18541923
  hexacosenoyl-CoA + sphinganine => N-hexacosenoylsphinganine + CoA + H(+) [RHEA:36719] PMID:18165233
  tetracosanoyl-CoA + sphing-4-enine => N-tetracosanoyl-sphing-4-enine + CoA + H(+) [RHEA:37115] PMID:20937905
  tetracosenoyl-CoA + sphing-4-enine => N-(tetracosenoyl)-sphing-4-enine + CoA + H(+) [RHEA:37123] PMID:20937905
  heptadecasphing-4-enine + tetracosanoyl-CoA => N-tetracosanoyl-heptadecasphing-4-enine + CoA + H(+) [RHEA:36739] PMID:19728861
  sphing-4-enine + a fatty acyl-CoA => an N-acylsphing-4-enine + CoA + H(+) [RHEA:23768] PMID:20937905
  sphing-4-enine + hexadecanoyl-CoA => N-hexadecanoylsphing-4-enine + CoA + H(+) [RHEA:36687]
  sphing-4-enine + octadecanoyl-CoA => N-octadecanoylsphing-4-enine + CoA + H(+) [RHEA:36691]
  eicosanoyl-CoA + sphing-4-enine => N-eicosanoyl-sphing-4-enine + CoA + H(+) [RHEA:45284]
  sphinganine + hexadecanoyl-CoA => N-hexadecanoylsphinganine + CoA + H(+) [RHEA:36539] PMID:12869556
  sphinganine + octadecanoyl-CoA => N-(octadecanoyl)-sphinganine + CoA + H(+) [RHEA:36547]
  sphinganine + (9Z)-octadecenoyl-CoA => N-(9Z-octadecenoyl)-sphinganine + CoA + H(+) [RHEA:36575] PMID:12869556
  eicosanoyl-CoA + sphinganine => N-eicosanoylsphinganine + CoA + H(+) [RHEA:36555] PMID:12869556, PMID:18165233
  Regulation: Ceramide synthase activity is inhibited by sphingosine-1-phosphate.
  Location: Endoplasmic reticulum membrane; Multi-pass membrane protein
  Evidence for the pathway: experimental (PMID:17977534, PMID:18165233, PMID:18541923, PMID:19728861, PMID:20937905, PMID:22144673, PMID:22661289, PMID:26887952, PMID:29632068)
Member: Ceramide synthase 3, gene CERS3, UniProt Q8IU89, EC 2.3.1.24, 2.3.1.298, 2.3.1.297
  a very long-chain fatty acyl-CoA + a sphingoid base = an N-(very-long-chain fatty acyl)-sphingoid base + CoA + H(+) [RHEA:61480] PMID:17977534, PMID:22038835, PMID:26887952
  docosanoyl-CoA + sphinganine => N-docosanoylsphinganine + CoA + H(+) [RHEA:36535]
  tetracosanoyl-CoA + sphinganine => N-tetracosanoylsphinganine + CoA + H(+) [RHEA:33591] PMID:17977534, PMID:26887952
  hexacosanoyl-CoA + sphinganine => N-hexacosanoylsphinganine + CoA + H(+) [RHEA:33351] PMID:22038835
  2-hydroxydocosanoyl-CoA + sphinganine => N-(2-hydroxydocosanoyl)-sphinganine + CoA + H(+) [RHEA:36619]
  2-hydroxytetracosanoyl-CoA + sphinganine => N-(2-hydroxytetracosanoyl)-sphinganine + CoA + H(+) [RHEA:36627]
  an ultra-long-chain fatty acyl-CoA + a sphingoid base => an N-(ultra-long-chain-acyl)-sphingoid base + CoA + H(+) [RHEA:61492] PMID:22038835
  octacosanoyl-CoA + sphinganine => N-(octacosanoyl)-sphinganine + CoA + H(+) [RHEA:36675] PMID:22038835
  sphing-4-enine + a fatty acyl-CoA => an N-acylsphing-4-enine + CoA + H(+) [RHEA:23768]
  sphinganine + octadecanoyl-CoA => N-(octadecanoyl)-sphinganine + CoA + H(+) [RHEA:36547]
  2-hydroxyoctadecanoyl-CoA + sphinganine => N-(2-hydroxyoctadecanoyl)-sphinganine + CoA + H(+) [RHEA:36615]
  Location: Endoplasmic reticulum membrane; Multi-pass membrane protein
  Evidence for the pathway: experimental (PMID:17977534, PMID:22038835, PMID:26887952)

Pathway: sphingolipid metabolism (lipid metabolism) in Homo sapiens (Human). (part 1 of 2)
